IFITM3: pathway-derived functional interactions
Reactome functional interaction network. Organism: Homo sapiens.

- IFITM3 is acted on by [expression control] STAT1, STAT2.